Thioacetamide (part 1 of 9)
Rattus norvegicus, Comparative Toxicogenomics Database, MeSH D013853

Thioacetamide results in increased expression of mRNA:
- 6430548M08Rikl, A3galt2, A630001G21Rikl, Aass, Abca4, Abca7, Abce1, Abcg1, Abhd17b, Abi1, Abi2, Abi3, Abl2, Acap1, Ace3, Acer2, Ackr3, Acod1, Acot11, Acot5, Acp3, Acsbg1, Actg1, Actl10, Actl6a, Actn2, Actr2, Actr3, Acvr2a, Ada, Adam19, Adam1a, Adam23, Adamts1, Adamts3, Adamts4, Adamts8, Adamts9, Adck5, Adcy4, Adcy7, Adgb, Adgra2, Adgre5, Adgrf5, Adgrg3, Adgrg5, Adgrg6, Adgrl3, Adm, Adora2a, Adora2b, Adprs, Adsl, Aebp1, Afap1l1, Afap1l2, Aff4, Afg2b, Aftph, Agap3, Agbl2, Agfg1, Ago2, Agpat4, Ahcyl2, Aif1, Aimp1, Ajm1, Ajuba, Ak1, Ak6, Akap10, Akap17a, Akirin1, Akirin2, Akna, Akr1a1, Akr1b1, Akr1c8, Aldh3b1, Alkbh4, Alox5, Alox5ap, Als2cl, Alyref, Ammecr1, Amotl2, Ampd1, Ampd3, Anapc16, Angpt2, Angptl8, Ankle1, Ankrd1, Ankrd13c, Ankrd28, Ankrd33b, Ankrd50, Ankrd53, Anlnl1, Ano6, Anp32b, Anxa1, Anxa3, Anxa9, Ap1ar, Ap1s3, Ap3s1, Apaf1, Apba1, Apbb1ip, Apln, Apobec3, Apobr, Apol11a, Apol2, Apol9a, Apold1, Appbp2, Appl1, Aprt, Aqr, Arc, Areg, Arf2, Arf6, Arfgef3, Arfip1, Arhgap10, Arhgap15, Arhgap17, Arhgap19, Arhgap25, Arhgap26, Arhgap27, Arhgap30, Arhgap31, Arhgap42, Arhgap9, Arhgdia, Arhgdib, Arhgef2, Arhgef6, Arid1a, Arid3b, Arid4a, Arid5a, Arid5b, Arih2 (PMID 34492290)
- Ark2n, Arl11, Arl4a, Arl4d, Arl5a, Arl6ip5, Arl6ip6, Armc6, Armcx5, Arpc1b, Arpc3, Arpc5, Arrb1, Arrb2, Art4, Asb1, Asb13, Ascl2, Asf1b, Ash1l, Asic4, Aste1, Atad2, Atad3a, Atf2, Atf4, Atf7ip, Atg101, Atg9b, Atn1, Atosb, Atp10d, Atp13a2, Atp13a3, Atp1a3, Atp1b1, Atp1b2, Atp1b3, Atp2b1, Atp2b4, Atp6v1a, Atp6v1b2, Atp6v1e1, Atp8b2, Atxn7, Atxn7l2, Avl9, Axl, B3galnt1, B3gnt2, B3gnt7, B430306N03Rikl, Bach1, Bag3, Bag5, Bahcc1, Bahd1, Baiap3, Banp, Batf, Batf2, Bcap29, Bcl10, Bcl2a1, Bcl2l1, Bcl2l13, Bcor, Bcorl1, Bdp1, Bean1, Bend3, Bend7, Bhlhe40, Bicdl2, Bicral, Bid, Bin1, Bin2, Blcap, Bloc1s2, Bltp3a, Bmal1, Bmi1, Bmp10, Bmp2, Bmp4, Bmp8a, Bmper, Bod1, Bok, Bpgm, Bpnt2, Brd1, Brd2, Brd4, Brix1, Brpf3, Brwd1, Brwd3, Bst1, Btbd19, Btf3-ps1, Btg1, Bub1, Bub1b, Bud13, Bzw1, Bzw2, C11h21orf91, C11h3orf70, Hdip1, C1galt1, C1h10orf88, C1h19orf81, C1qbp, C1qtnf1, C1qtnf12, C1qtnf4, C2cd4b, C2h1orf52, C2h4orf46, C3ar1, C3h9orf50, C3h9orf78, Fam194c, C5ar1, C7h12orf42, C9h6orf132, Ca13, Ca4, Ca8, Cad, Cald1, Calhm2, Calm1, Camk2d, Camk2n2, Camkk1, Camkk2, Camsap1, Camta1, Cap1, Capg, Capn10, Capzb, Card11, Card14, Carmil2, Carmil3, Carnmt1 (PMID 34492290)
- Carns1, Casc3, Casp1, Casp12, Casp8ap2, Cass4, Casz1, Cbarp, Cbfa2t3, Cbr3, Cbx3, Ccdc102a, Ccdc106, Vma22, Ccdc117, Ccdc125, Ccdc180, Ccdc28b, Ccdc43, Ccdc50, Ccdc57, Ccdc69, Ccdc71l, Ccdc88a, Ccdc88b, Ccdc88c, Cfap184, Ccl1, Ccl12, Ccl17, Ccl19, Ccl21, Ccl22, Ccl24, Ccl3, Ccl4, Ccl6, Ccl7, Ccn2, Ccn3, Ccnc, Ccng2, Ccnl1, Ccp110, Ccr1, Ccr7, Ccrl2, Ccsap, Cct5, Cct6a, Cct7, Cct8, Cd180, Cd200, Cd200r1, Cd200r1l, Cd209a, Cd244, Cd27, Cd274, Cd300c2, Cd300c2l1, Cd300lb, Cd300le, Cd300lg, Cd33, Cd3d, Cd40, Cd47, Cd48, Cd53, Cd55, Cd5l, Cd6, Cd68, Cd72, Cd74, Cd83, Cd8a, Cd8b, Cd9, Cdc25a, Cdc27, Cdc42, Cdc42ep2, Cdc42ep5, Cdca4, Cdca5, Cdca7l, Cdh17, Cdh5, Cdk12, Cdk13, Cdk17, Cdk5r1, Cdk6, Cdk9, Cdkl5, Cdkn1b, Cdkn2aip, Cdkn2c, Cdt1, Cdv3, Cdyl, Cdyl2, Ceacam19, Cebpd, Cebpe, Cecr2, Celf5, Celsr2, Cemip2, Cenpo, Cenpu, Cep170b, Cep192, Cep295, Cep72, Cep85l, Cerk, Cfap157, Cfap44, Cfl1, Chac1, Chadl, Champ1, Chchd4, Chd1, Cherp, Chic2, Chka, Chmp1b2, Chmp2b, Chrnb1, Chst1, Chst12, Chst14, Chst2, Chsy1, Chsy3, Ciao2b, Ciita, Cilp2, Cimap1a, Cimap2, Cimip2a, Cip2a, Cisd2, Cish, Ckap2l (PMID 34492290)
- Ckb, Cklf, Clcn3, Clcnkb, Cldn1, Cldn4, Cldn5, Cldnd1, Clec2dl1, Clec4a, Clec4a1, Clec4a2, Clec4a3, Clec4d, Clec4m, Clic1, Clic2, Clic4, Clic5, Clint1, Clk1, Clock, Clp1, Cltc, Cmklr1, Cmtm3, Cmtm6, Cnbp, Cnih2, Cnih4, Cnksr3, Cnn2, Cnnm4, Cnot6l, Cnot9, Cnp, Cnst, Coil, Col11a2, Col4a2, Col6a3, Col8a1, Comp, Cops2, Coq10b, Coro1a, Coro1c, Coro7, Cotl1, Cpd, Cpeb4, Cplx1, Cpm, Cpsf2, Cpsf6, Crabp2, Cramp1, Crcp, Creb1, Creb3l1, Creb5, Crebbp, Crebzf, Crim1, Crip1, Crk, Crkl, Crlf3, Crtam, Crtc3, Cry1, Cryab, Cryba4, Csf1, Csf1r, Csf2, Csf2rb, Csf3r, Csgalnact2, Csnk1a1, Csnk1e, Csrnp1, Csrnp2, Cst7, Cstb, Ctbp2, Cthrc1, Ctrb1, Ctrc, Ctsd, Ctsk, Ctss, Ctsw, Ctsz, Cttnbp2nl, Cul1, Cux2, Cwc22, Cwc25, Cx3cr1, Cxadr, Cxcl11, Cxcl16, Cxcl2, Cxcl9, Cxcr2, Cxcr4, Cyb5d1, Cyba, Cybb, Cycs, Cyld, Cyld-ps1, Cyp4f18, Cyp4x1, Cystm1, Cyth2, Cyth3, Cyth4, Cytip, Dab2, Dact1, Dand5, Dapk1, Dbr1, Dcaf12, Dclk1, Dcn, Dcp1a, Dcp1b, Dctn4, Dcun1d3, Dda1, Ddhd1, Ddi2, Ddias, Ddit3, Ddx25, Ddx3x, Ddx5, Ddx52, Dedd2, Def6, Dennd10, Dennd2c, Dennd4b, Dennd5a, Depdc1, Depdc1b, Desi1 (PMID 34492290)
- Dgcr8, Dgkg, Dgkh, Dhx15, Dhx33, Dhx8, Dhx9, Dimt1, Dlat, Dlgap4, Dll3, Dmtf1, Dmxl1, Dnaaf2, Dnaja4, Dnajb6, Dnajb9, Dnajc10, Dnajc17, Dnajc21, Dnajc27, Dnajc5, Dnd1, Dnmt1, Dnmt3a, Dnmt3b, Dnttip2, Dock2, Dok1, Dok2, Dok3, Donson, Dorip1, Dot1l, Dpf1, Dph3, Dpp8, Dpysl3, Dr1, Dram1, Dse, Dsel, Dtl, Duox2, Dusp1, Dusp2, Dusp3, Dusp4, Dusp6, Dusp7, Dvl3, Dync1li1, Dynll1, Dynlt4, Dyrk1a, E2f4, E2f5, E2f7, Eaf1, Ebi3, Ecscr, Ednrb, Eed, Eef1a2, Eef1akmt4, Eef1b2, Eef1e1, Eeig2, Efcab14, Efcab7, Efna2, Efnb1, Efnb2, Egfl7, Egr2, Egr3, Ehd2, Eif1, Eif1a, Eif1ax, Eif2ak3, Eif3a, Eif3j, Eif3m, Eif4a2, Eif4e3, Eif4enif1, Eif4g2, Eif5a, Eif5a2, Eif6, Elavl1, Elf1, Elf2, Elf3, Elf4, Elk3, Ell, Elmo2, Eloc, Elp5, Emc6, Eme1, Emg1, Emilin1, Emilin2, Eml2, Emp2, Emp3, Endod1, Eno1, Eno2, Eno4, Entpd1, Entrep3, Eogt, Eomes, Ep300, Epb41l2, Epb42, Epc1, Epc2, Epha2, Epha4, Ephb3, Ephx1, Ephx3, Eps8, Eps8l2, Epsti1, Ercc1, Erf, Eri1, Esam, Esf1, Espnl, Esrra, Esyt2, Etf1, Etnk1, Ets1, Etv3, Etv4, Etv5, Etv6, Evi2a, Evi2b, Evpl, Exo5, Exoc3l4 (PMID 34492290)
- Exoc8, Exog, Exosc1, Exosc2, Exosc6, Extl3, Ezh2, F13a1, F2r, F2rl2, F2rl3, F3, Faap100, Fabp5, Faim, Fam110d, Fam111a, Fam117a, Fam131c, Fam133b, Fam135a, Fam151a, Fam167a, Fam171a1, Fam174a, Fam199x, Mims1, Fam220a, Fam222a, Fam229a, Fam241a, Fam43a, Fam53c, Fam72a, Fam78a, Sack1g, Sack1h, Fam89b, Fam98a, Fanca, Faslg, Faxdc2, Fbl, Fbn1, Fbrs, Fbxl12, Fbxl2, Fbxl22, Fbxo10, Fbxo27, Fbxo32, Fbxo33, Fbxo42, Fbxw17, Fcer1g, Fcgr1a, Fcgr2a, Fcgr2b, Fcgr3a, Fcho1, Fcmr, Fcnb, Fcrl2, Fcrla, Fermt3, Fes, Ffar4, Fgd2, Fgf18, Fgfr1op2, Fgl2, Fgr, Fhdc1, Fhip2a, Fhl2, Fhl3, Fjx1, Fkbp10, Fkbp1a, Fkbp4, Fli1, Flnc, Flt1, Flvcr1, Fnbp4, Fndc8, Fnip1, Fnta, Pfas, Fosb, Fosl1, Foxk1, Foxk2, Foxm1, Foxp3, Foxred2, Frmd4b, Frs2, Fscn2, Fst, Fstl3, Fut4, Fut7, Fxr2, Fxyd4, Fxyd5, Fyb1, Fzd5, Fzd7, Fzd9, G3bp1, G3bp2, Gab2, Gabbr1, Gabpb1, Gabpb2, Gadd45g, Galc, Gale, Galnt12, Galnt18, Galnt3, Galnt6, Gan, Gapt, Garem2, Garin1a, Garre1, Gas2l3, Gas7, Gask1b, Gata2, Gata3, Gatad2b, Gatm, Gbp2, Gbp4, Gbp5, Gcnt1, Gcnt2, Gem, Gfap, Gfer, Gfod1, Gfpt1, Gfpt2, Gga3, Ggh, Ggn, Ggta1, Gimap9 (PMID 34492290)
- Gimd1, Gins2, Gins3, Gipr, Gja1, Gja4, Gja5, Gjc1, Gjc2, Glce, Glipr1, Glipr2, Gmds, Gmeb1, Gmeb2, Gmfg, Gmip, Gmpr, Gna15, Gnai2, Gnai3, Gnas, Gnb4, Gng2, Gng3, Gngt2, Gnl3, Gnpda2, Gnrh1, Golga7, Golph3, Gp9, Gpatch4, Gpc1, Gpm6b, Gpr132, Gpr137b, Gpr171, Gpr176, Gpr183, Gpr39, Gpr4, Gpr50, Gpr65, Gpr84, Gprc5a, Gpsm1, Gpsm3, Grb10, Greb1l, Grin3b, Grk2, Grk5, Grn, Gsg1, Gspt2, Gstm6, Gtf2a1, Gtf2h1, Gtpbp1, Guca2a, Gvin1, H2ax, H3f3b, H4c14, Hamp, Hap1, Hapln2, Hapln3, Hapln4, Hapstr1, Hars1, Has1, Has2, Haspin, Hat1, Haus6, Havcr2, Hcar2, Hck, Hcls1, Hcn2, Hcn3, Hdac1, Hdac4, Heatr3, Heg1, Helz, Helz2, Herc6, Hgf, Hgh1, Hgs, Hic1, Hif1an, Hikeshi, Hinfp, Hip1, Hip1r, Hipk3, Hivep1, Hivep2, Hjurp, Hlx, Hmga1, Hmgb2, Hmgb2l1, Hmgxb3, Hmx1, Hnrnpa1, Hnrnpab, Hnrnpc, Hnrnpdl, Hnrnpll, Homer3, Hopx, Hpcal1, Hpdl, Hpf1, Hpgds, Hpse, Hs3st1, Hs3st3a1, Hsc70-ps1, Hsdl1, Hsh2d, Hsp90ab1, Hspa2, Hspa5, Hspa8, Hspd1, Hsph1, Hvcn1, Hyls1, Iars1, Icam1, Icam4, Ice1, Id2, Id3, Id4, Ide, Idh3a, Ids, Ier5l, Ifgga4l, Ifi44, Ifi47, Ifih1, Ifit2 (PMID 34492290)
- Ifit3, Ifitm1, Ifitm2, Ifitm3, Ifngr2, Ifnlr1, Ift57, Ift74, Igf2, Igsf6, Igsf7l1, Igsf8, Ikzf1, Ikzf3, Ikzf5, Il10ra, Il12b, Il12rb2, Il13ra1, Il17ra, Il17rd, Il17re, Il18, Il18bp, Il18r1, Il1a, Il1r2, Il1rl1, Il1rl2, Il20rb, Il21r, Il23a, Il2ra, Il2rg, Il5ra, Immt, Impact, Impdh2, Inf2, Ing3, Ing5, Inip, Ino80, Ino80d, Inpp5d, Inppl1, Insc, Ints15, Ipmk, Ippk, Drc10, Iqcf1, Iqck, Iqgap1, Iqgap3, Iqub, Irag2, Irak2, Irak3, Irak4, Ireb2, Irf1, Irf2bp2, Irf5, Irf7, Irf8, Irs2, Irx2, Irx3, Irx5, Isg15, Isg20l2, Itga10, Itga3, Itga4, Itgal, Itgam, Itgax, Itgb2, Itgb3, Itgb3bp, Itgb7, Itk, Itprid2, Itprip, Jag1, Jag2, Jam2, Jaml, Jdp2, Jkamp, Jmjd4, Jmy, Jph4, Junb, Jund, Kank4, Kat2a, Kat6a, Katna1, Katnbl1, Kbtbd8, Kcnab2, Kcnc3, Kcnd1, Kcnd3, Kcnj14, Kcnj2, Kcnj8, Kcnk13, Kcnk6, Kcnn4, Kcns3, Kcnt1, Kctd10, Kctd11, Kctd14, Kctd15, Kctd4, Kdm1a, Kdm2a, Kdm2b, Kdm3a, Kdm6b, Kif12, Kif4a, Kif5b, Kirrel3, Kitlg, Klc2, Klf10, Klf2, Klf3, Klf4, Klf5, Klf7, Klhl21, Klhl28, Klhl29, Klhl30, Klhl6, Kmt2a, Kmt5a, Kmt5b, Kntc1, Kpna2, Kpna5, Kpna6, Kpnb1, Kras (PMID 34492290)
- Krit1, Krr1, L3mbtl1, Lacc1, Lamb1, Lamc1, Lamc2, Lamtor3, Laptm5, Larp1, Larp1bl, Lasp1, Lat2, Lats1, Layn, Lbh, Lck, Lcn2, Lcn3, Lcp1, Lcp2, Lct, Lekr1, Lemd3, Leo1, Lfng, Lgals1, Lgals3, Lgals3bp, Lgals4, Lgalsl, Lgmn, Lhfpl2, Lhfpl6, Lifr, Limd1, Limd2, Limk2, Lims1, Lin54, Lin7c, Linc00176, Lingo1, Lipg, Litaf, Llgl1, Llph, Lmbrd1, Lmln, Lmna, Lmnb1, Lmnb2, Lmo2, Lmo4, Lmtk2, Lnx2, Lonrf3, Loxl4, Lpcat1, Lpcat2, Lpcat4, Lratd1, Lrch3, Lrg1, Lrig2, Lrig3, Lrp12, Lrp8, Lrrc25, Lrrc32, Lrrc41, Lrrc45, Lrrc73, Lrrc8a, Lrrc8c, Lrrk2, Lrrn4cl, Lsm11, Lsm14a, Lsm5, Lsmem1, Lsp1, Lta4h, Ltb4r, Ltbp1, Ltbp2, Luc7l1, Luzp1, Ly6al, Ly6e, Ly86, Lyar, Lyl1, Lyn, Lypd1, Lysmd3, Lyve1, Mab21l2, Mad2l2, Mafa, Magoh, Magohb, Mal, Mal2, Malt1, Mamdc4, Maml1, Man1a1, Map1s, Map2k1, Map2k3, Map2k7, Map3k11, Map3k14, Map3k2, Map3k21, Map3k8, Map4k1, Map7d1, Mapk11, Mapk13, Mapk1ip1l, Mapk6, Mapk7, Mapk8, Mapk8ip3, Mapkapk2, Mapkapk3, Marchf1, Marchf3, Marchf7, Marcks, Marcksl1, Marco, Mark1, Mark2, Mark4, Mars2, Mast4, Matk, Max, Mbd2, Mbtd1, Mc1r, Mcam, Mcc, Mcemp1, Mcm7, Mcm8, Mcmbp (PMID 34492290)
- Mcph1, Mcts1, Mcu, Mcub, Mdc1, Med10, Med14, Med17, Mef2a, Mef2d, Meis3, Mertk, Mest, Metap2-ps1, Metrnl, Mettl13, Mettl2a, Mex3b, Mex3d, Mff, Mfhas1, Mfsd12, MFSD14A, Mga, Mgarp, Mgat4a, Mia, Mical1, Mical2, Micall1, Mid1ip1, Mideas, Mief1, Mier1, Mier2, Mier3, Milr1, Minpp1, Mios, MIR1893, Mir7-1, Mis12, Mis18bp1, Mitd1, Mitf, Mllt11, Mlxip, Mmp10, Mmp14, Mmp8, Mmp9, Mnda, Mob1b, Mob3a, Mob3c, Mocs3, Mog, Mok, Morf4l2, Mpi, Mpzl3, Mrm1, Mroh2a, Mroh6, Mrpl38, Mrpl47, Mrpl49, Mrps22, Ms4a4c, Ms4a6a, Ms4a6b, Ms4a6bl1, Msantd1, Msc, Msi1, Msl1, Msl2, Msr1, Msx1, Mtbp, Mtcl1, Mtf1, Mtf2, Mthfd2, Mthfd2l, Mtmr11, Mtmr12, Mtmr2, Mtpn, Mtus1, Mtx3, Mustn1, Mvp, Mx1, Mx2, Mxd1, Mybpc3, Myct1, Myef2, Myl12a, Mylip, Myo10, Myo1c, Myo1f, Myoz3, Myrf, Mysm1, Mzb1, Mzt1, N4bp3, Naa16, Naa20, Naa50, Naaa, Naaladl1, Nabp1, Nacc1, Naip6, Nanos1, Nap1l1, Napsa, Nars1, Nasp, Natd1, Nav1, Ncbp1, Ncf1, Ncf2, Ncf4, Nckap1l, Nucleolin, Ncoa3, Ncoa5, Ncoa6, Ncoa7, Necab2, Necab3, Nectin2, Nedd1, Nek2l1, Nemp1, Nemp2, Nes, Neto2, Nexmif, Nfam1, Nfat5, Nfe2l3, Nfil3, Nfkb2 (PMID 34492290)
- Nfkbia, Nfkbid, Nfkbie, Nfkbiz, Nfya, Nfyb, Nhej1, Niban1, Niban2, Nid1, Nin, Nipa2, Nkapd1, Nkg7, Nle1, Nlgn3, Nlrc4, Nlrp3, Nmd3, Nme1, Nnat, Nod2, Nodal, Nop16, Nop2, Nos1, Notch2, Nova2, Npas2, Nphp4, Npl, Npm1, Npm3, Nptn, Nptx1, Nptx2, Nptxr, Npw, Npy, Nr2c2ap, Nr4a2, Nr4a3, Nr6a1, Nrarp, Nras, Nrcam, Nrip3, Nrros, Nsl1, Nsun4, Nt5c, Nt5c3a, Nt5dc3, Ntmt1, Ntng2, Nuak2, Nucks1, Nudt5, Nufip1, Nufip2, Nufip2-ps1, Nup160, Nup35, Nup93, Nxnl2, Nxt1, Oas1b, Oas2, Oasl, Oasl2, Obi1, Ocstamp, Oga, Ogfod1, Ogfrl1, Oit3, Ola1, Olfm1, Olfml2b, OR5B94, Orai2, Osbpl9, Oser1, Osm, Osr1, Ostf1, Otud1, Otulinl, Ovol1, Oxct1, P2rx1, P2ry10, P2ry10b, P2ry6, P4ha1, Pabpc4, Pacrgl, Padi2, Paf1, Pagr1, Pak2, Pak4, Palm2akap2, Palldl1, Palm, Pals1, Pan3, Pank3, Papolg, Papss1, Paqr8, Pard6b, Parp12, Parp14, Parp8, Pask, Patl1, Pax8, Paxbp1, Pbdc1, Pbx3, Pcdh18, Pcf11, Pcgf5, Pcgf6, Pclaf, Pcna, Pcolce2, Pcsk1, Pcyt1a, Pdcd10, Pdcd11, Pde3a, Pde4a, Pde4b, Pdgfb, Pdgfra, Pdk4, Pdlim4, Pdlim7, Pdp1, Pdrg1, Pdss1, Pdzd8, Pea15, Peak1, Peg12, Peli1, Penk, Pfdn4 (PMID 34492290)
- Pfkfb2, Pfkfb3, Pfkp, Pfn1, Pfn4, Pgghg, Pggt1b, Pgm2, Pgm2l1, Pgs1, Phc2, Phc3, Phf13, Phf23, Phf6, Phkg1, Phrf1, Pi16, Pi4k2b, Picalm, Pidd1, Pigl, Pigm, Pigw, Pik3cd, Pik3cg, Pik3ip1, Pik3r5, Pikfyve, Pim1, Pim2, Pinx1, Pip4k2a, Pip5k1a, Pisd, Pitpnm1, Pkd1, Pkd2, Pkdcc, Pkmyt1, Pkn3, Pla2g2d, Pla2g4a, Plac8, Plagl2, Plat, Plau, Plcd1, Plcd4, Plcxd1, Plcxd2, Pld2, Pld4, Plek, Plekha1, Plekha3, Plekhg1, Plekhg2, Plekhm1, Plekhm2, Plekhm3, Plekho2, Plekhs1, Plet1, Plin2, Plk3, Plk5, Plod2, Plppr3, Plvap, Plxnc1, Pm20d2, Pmaip1, Pmepa1, Pmp22, Pms1, Pnpla2, Pnpt1, Pnrc1, Podxl, Poglut1, Poglut2, Polq, Polr1c, Polr1d, Polr1f, Polr1g, Polr2a, Polr2d, Polr2g, Polr3d, Polr3e, Polr3g, Pom121, Pomp, Pop1, Pou3f1, Ppard, Ppat, Ppia, Ppid, Ppidl1, Ppih, Ppil4, Ppm1d, Ppm1g, Ppm1j, Ppm1k, Ppp1cb, Ppp1r13l, Ppp1r14b, Ppp1r15a, Ppp1r18, Ppp1r2, Ppp2ca, Ppp2r3b, Ppp2r5b, Ppp3r1, Ppp4r1, Ppt1, Pram1, Pramef8, Prcc, Prdm1, Prdm15, Prdm2, Prelid3b, Prelp, Prex1, Prf1, Prickle1, Prim1, Primpol, Prkacb, Prkar2a, Prkcb, Prkcd, Prkch, Prmt6, Prokr1, Prpf3, Prpf38a, Prpf38b, Prpf39, Prpf4, Prpf40a, Prr11, Prr13, Prr14l, Prr22 (PMID 34492290)
- Prr5l, Prr7, Prss22, Prss23, Prx, Psd, Psmb10, Psmb8, Psmb9, Psmd12, Psme2, Pspn, Pstpip1, Ptafr, Ptar1, Ptbp1, Ptbp3, Ptger1, Ptger2, Ptger4, Ptgir, Ptgs1, Ptk2b, Ptma, Ptpn1, Ptpn12, Ptpn18, Ptpn2, Ptpn22, Ptpn23, Ptpn7, Ptpn9, Ptprc, Ptprcap, Ptpre, Ptpro, Ptrh1, Ptrhd1, Ptx3, Pum3, Pum3l1, Pus7l, Pwp2, Pwwp2b, Pwwp3b, Pycard, Pygo2, R3hdml, Rab12, Rab14, Rab15, Rab20, Rab21, Rab26, Rab31, Rab35, Rab39a, Rab3gap2, Rab44, Rab6a, Rab6b, Rab7b, Rab8b, Rabgef1, Rabggtb, Rabif, Rac2, Rad54b, Rad54l, Rai14, Rai2, Rala, Ralb, Ralgds, Ranbp1, Rangap1, Rangrf, Rap1a, Rap1b, Rap1gap2, Rap2c, Rapgef2, Rapgef6, Rapgefl1, Rasa1, Rasa4, Rasef, Rasgrp1, Rasgrp4, Rassf2, Rassf4, Rassf5, Rbbp6, Rbm10, Rbm14, Rbm15, Rbm15b, Rbm17, Rbm18, Rbm19, Rbm22, Rbm27, Rbm3, Rbm33, Rbm39, Rbm46, Rbm7, Rbm8a, Rbmx2, Rbmxl1, Rbpj, Rbpjl, Rc3h1, Rc3h2, Rcc1, Rcn1, Rcor1, Rcor3, Rdh13, Rec8, Recql4, Reep1, Rela, Relb, Reln, Relt, Resf1, Rest, Retnlg, Rexo1, Rfk, Rflna, Rflnb, Rftn1, Rgcc, RGD1309362, C9orf72, Rgmb, Rgs1, Rgs10, Rgs14, Rgs18, Rgs2, Rgs4, Rhbdf1, Rhoh, Rhoj, Rhoq, Rhov, Rhpn2 (PMID 34492290)
- Ric8b, Rictor, Rin1, Riok1, Riok3, Riox1, Ripk1, Ripk3, Ripor2, Ripor3, Rlf, Rmnd5b, Rnase10, Rnase2, Rnd3, Rnf122, Rnf145, Rnf146, Rnf169, Rnf2, Rnf20, Rnf207, Rnf217, Rnf225, Rnf24, Rnf39, Rnf4, Rnf44, Rnf6, Rnft1, Rnft2, Rnh1, Ro60, Robo1, Robo4, Rom1, Rora, Rpf1, Rpf2, Rpia, Rpl22l1, Rpl23a, Rpl27a, Rpl3, Rprm, Rps12, Rps19, Rps27l, Rps5, Rps6ka2, Rpusd2, Rrm1, Rrn3, Rrp12, Rrp7a, Rrp8, Rrs1, Rsad2, Rsbn1, Rsf1, Rsl1d1, Rsrc2, Rsrp1, RT1-Ba, RT1-CE4, RT1-CE7, RT1-Da, RT1-Db1, RT1-Db2, RT1-DMa, RT1-DMb, RT1-DOb, RT1-N3, RT1-T24-3, Rtl9, Rtn2, Rtn4r, Runx1, Runx2, Rybp, S100a4, S100a6, S100a8, S100a9, S1pr2, S1pr3, S1pr4, S1pr5, Sac3d1, Sall1, Samd14, Samhd1, Sap30, Sapcd2, Sart3, Sash3, Sass6, Sat1, Sav1, Sbno2, Scaf4, Scd2, Schip1, Scimp, Scml2, Sctr, Sdc3, Sdcbp2, Sde2, Sec14l1, Sec22b, Sec24a, Sec24b, Secisbp2l, Sectm1a, Selenon, Sell, Selplg, Sema3f, Sema4a, Sema4d, Sema6b, Sema6d, Sema7a, Senp2, Senp5, Senp6, Septin11, Septin5, Septin6, Septin7, Serpinb10, Serpinb1a, Serpinb6b, Serpinb8, Sertad1, Sertad2, Sesn3, Sestd1, Set, Setd2, Setl2, Sf1, Sf3a1, Sf3b4, Sfn, Sfrp1, Sft2d1, Sfxn3, Sfxn4 (PMID 34492290)
- Sgk1, Sgo1, Sgo2, Sgpl1, Sh2b2, Sh2d1b, Sh2d2a, Sh3bgrl3, Sh3kbp1, Sh3pxd2b, Sh3tc1, Shisa3, Shoc2, Siah1, Siah2, Siglece, Sigmar1, Sik1, Simc1, Sipa1, Sirpal1, Ska1, Ska3, Skap1, Skap2, Sla2, Slamf6, Slamf8, Slamf9, Slbp, Slc11a1, Slc12a2, Slc12a4, Slc12a6, Slc13a5, Slc15a1, Slc15a3, Slc1a3, Slc1a4, Slc23a2, Slc24a5, Slc25a18, Slc25a19, Slc25a27, Slc25a44, Slc25a45, Slc26a2, Slc27a3, Slc27a4, Slc29a2, Slc2a1, Slc30a1, Slc30a7, Slc35c2, Slc35e1, Slc35e4, Slc35f5, Slc35g1, Slc36a2, Slc37a1, Slc38a1, Slc38a2, Slc38a6, Slc39a6, Slc44a2, Slc4a11, Slc4a7, Slc51a, Slc5a5, Slc6a6, Slc7a1, Slc7a11, Slc7a6, Slc7a6os, Slc7a8, Slc8a1, Slc9a5, Slfn1, Slfn9, Slfn2, Slfn5, Slfnl1, Slit3, Slk, Slx4ip, Smad3, Smad5, Smad7, Smap1, Smarca5, Smarcad1, Smc2, Smc4, Smchd1, Smg7, Smg8, Smim15, Smim3, Smox, Sms, Snai1, Snap23, Snap29, Snapc3, Snip1, Snrpa, Snrpa1, Snrpd1, Snrpd3, Snrpf, Snrpg, Snu13, Snx15, Snx18, Snx20, Snx32, Snx7, Socs1, Socs3, Socs5, Socs6, Sorbs2, Sos1, Sos2, Sost, Sowahb, Sox13, Sox17, Sox18, Sox7, Sox9, Sp100, Sp110, Sp140, Sp6, Spag9, Spats2l, Specc1, Spen, Sphk2, Spi1, Spib, Spin1, Spindoc, Spire1, Spn, Spred1, Spring1, Sprr1a, Spry1 (PMID 34492290)
- Spry2, Spry4, Spryd3, Sptan1, Spty2d1, Sqstm1, Srcin1, Srf, Srgn, Sri, Srm, Srms, Srsf1, Srsf10, Srsf2, Srsf3, Srsf7, Srxn1, Ss18, Ssb, Ssbp4, Ssmem1, Sstr3, St3gal1, St3gal2, St3gal4, St8sia4, Stambpl1, Stap1, Stat3, Stat4, Stc2, Steap1, Steap2, Steap4, Sting1, Stip1, Stk10, Stk24, Stk40, Stom, Ston2, Strap, Strn4, Stx11, Stx18, Stx3, Stx6, Stxbp5l, Sufu, Sumo2, Sumo4, Supt6h, Surf6, Syde1, Syk, Synj1, Synpo2, Synpo2l, Tab3, Tac4, Tacc1, Tacc3, Tacr1, Taf2, Taf7, Tafa4, Tagap, Tagln, Tank, Taok1, Tap1, Tap2, Tapbp, Tardbp, Tars1, Tars3, Tasl, Tax1bp3, Tbc1d10c, Tbc1d15, Tbc1d2, Tbc1d20, Tbc1d9, Tbk1, Tbkbp1, Tbp, Tbpl1, Tbx15, Tbx21, Tbxas1, Tcea2, Tcf7, Tchhl1, Tcim, Tcof1, Tdp1, Tdrd3, Tead3, Tead4, Tent2, Tent5a, Terf2, Tet2, Tex30, Tfap4, Tfdp1, Tfe3, Tfpi2, Tgfb1i1, Tgfbr3, Tgif2, Tgm7, Tgs1, Thbd, Themis2, Thg1l, Tiam1, Ticrr, Tifa, Tifab, Tigd3, Timp3, Tiparp, Tipinl1, Tiprl, Tjp3, Tle3, Tle4, Tlnrd1, Tlr1, Tlr2, Tlr3, Tlr5, Tlr7, Tlr8, Tm4sf1, Tm4sf20, Tmcc1, Tmcc3, Tmed5, Tmed7, Tmem106a, Tmem107, Tmem109, Tmem11, Tmem115, Tmem131, Tmem150b, Tmem158 (PMID 34492290)
- Tmem161b, Tmem165, Tmem167a, Tmem170a, Tmem170b, Tmem185b, Tmem190, Tmem191c, Tmem202, Tmem229b, Tmem231, Slc35d4, Tmem248, Tmem252, Cdc50b, Tmem35b, Tmem39a, Tmem62, Tmem64, Tmem65, Tmem68, Tmem71, Tmem79, Tmem86a, Tmem87a, Tmem87b, Tmem88, Tmod3, Tmtc2, Tmtc3, Tmx2, Tmx3, Tmx4, Tnfaip1, Tnfaip3, Tnfaip6, Tnfaip8l2, Tnfrsf14, Tnfrsf18, Tnfrsf1a, Tnfrsf1b, Tnfsf13, Tnfsf18, Tnip2, Tnn, Tnnc2, Tnrc6a, Tob1, Tollip, Tomm20, Tomm34, Tomm40, Tomm70, Topors, Tor1aip1, Tor3a, Tor4a, Tp53inp1, Tpd52, Tpi1l2, Tpm3, Tprn, Tra2a, Tra2b, Traf1, Traf3ip3, Traf6, Traf7, Trafd1, Traip, Trak2, Trem1, Trem2, Trem3, Trib1, Trib2, Trib3, Trim10, Trim15, Trim16, Trim2, Trim24, Trim33, Trim35, Trim43a, Trim59, Trim65, Trim7, Trim72, Trip6, Trmt10c, Trmt13, Trps1, Trpv2, Trpv4, Tsen54, Tshz3, Tsn, Tspan13, Tspan14, Tspan15, Tspan2, Tspan3, Tspan5, Tsr1, Tssk3, Tstd3, Ttc21a, Ttc9c, Ttl, Ttll12, Tuba1c, Tuba4a, Tuba8, Tubb2a, Tubb2b, Tubb3, Tubb4b, Tulp3, Tulp4, Twf1, Twf2, Twist1, Txnip, Txnl4b, Tyrobp, U2af1, Uap1, Uba2, Ubald1, Ubap2l, Ubash3b, Ube2b, Ube2c, Ube2g2, Ube2j1, Ube2l6, Ube2o, Ube2s, Ube3a, Ubn1, Ubqln4, Ubr1, Ubtd2, Ubxn2a, Uchl3, Uchl5, Ucp2, Uhmk1, Uhrf2 (PMID 34492290)
- Unc13d, Unc79, Unc93b1, Unk, Upf1, Upp1, Usb1, Usp1, Usp13, Usp14, Usp15, Usp18, Usp25, Usp27x, Usp36, Usp37, Usp42, Usp9x, Utp11, Utp14a, Utp25, Utp3, Uxs1, Vash1, Vav1, Vav3, Vcan, Vcl, Vcpip1, Vegfd, Vezf1, Vim, Vom2r44, Vopp1, Vps13a, Vps35, Vps37a, Vps37b, Vps37c, Vps45, Vsig10l, Vsir, Vstm4, Vwa3a, Vwa5b2, Vwa7, Vxn, Wars1, Was, Washc4, Wbp11, Wdfy4, Wdr1, Wdr36, Wdr37, Wdr4, Wdr45b, Wdr48, Wdr54, Wdr74, Wdr91, Wdr97, Wfdc21, Wfikkn1, Wipf1, Wipf2, Wipi2, Wls, Wnt11, Wnt6, Wnt7a, Wnt9a, Wrnip1, Wsb1, Wsb2, Wt1, Wwc2, Xaf1, Xcl1, Xiap, Xpo4, Xpo6, Xpo7, Xpot, Xrcc2, Xxylt1, Yap1, Yars1, Ybx1, Ybx3, Ydjc, Yes1, Yjefn3, Yod1, Ypel2, Yrdc, Ythdc1, Ythdc2, Ythdf1, Ythdf2, Yy1, Zap70, Zbed4, Zbp1, Zbtb11, Zbtb17, Zbtb2, Zbtb34, Zbtb41, Zbtb46, Zbtb6, Zbtb8b, Zc3h12a, Zc3h12d, Zc3h15, Zc3hav1, Zcchc12, Zcchc14, Zcchc2, Zcchc3, Zdhhc20, Zdhhc7, Zeb2, Zfand5, Zbtb35, Zfp142, Zfp143, Zfp174, Zfp180, Zfp207, Zfp212, Zfp217, Zfp236, Zfp24, Zfp263, Zfp276, Zfp280b, Zfp280c, Zfp296, Zfp329, Zfp330, Zfp366, Zfp367, Zfp385a, Zfp394, Zfp410, Zfp418, Zfp451, Zfp503, Zfp511 (PMID 34492290)
- Zfp518a, Zfp534l2, Zfp560, Zfp566, Zfp593, Zfp605, Zfp622, Zfp644, Zfp653, Zfp654, Zfp668, Zfp703, Zfp710, Zfp715, Zfp746, Zfp770, Zfp777, Zfp791, Zfp819, Zfp821, Zfp868, Zfp870, Zfp954, Zfta, Zfyve27, Zglp1, Zgrf1, Zik1, Zmiz1, Zmym1, Zmym5, Zmynd15, Zmynd19, Znrd2, Zscan20, Zscan25, Zswim4, Zwilch, Zyx (PMID 34492290)
- 2700097O09Rikl, Aatf, Abca5, Abcb1b, Abcc1, Abcc2, Abcc3, Abcc4, Abcc5, Abcg2, Abcg3l3, Abcg5, Abcg8, Abhd5, Ablim1, Ablim3, Acap2, Acer3, Acot1, Acot2, Acot4, Acp5, Acsl3, Acsm2, Acsm5, Actr5, Actr6, Actrt3, Adam10, Adam17, Adam8, Adamdec1, Adgrg1, Adgrg2, Adh4, Adh6, Adora1, Adrb2, Aen, Afg2a, Afg3l2, Ago3, Agpat1, Agpat5, Agps, Agtpbp1, Ahi1, Aig1, Aimp2, Akr1b10, Akr1b7, Akr1b15, Akr1c12, Akr1c19, Akr7a3, Aktip, Alcam, Aldh18a1, Aldh1a1, Aldh1a2, Aldh1a7, Aldoa, Aldoc, Alg10, Alg12, Alg2, Alkbh1, Alkbh8, Aloxe3, Alpk1, Amn1, Amot, Anapc4, Ankib1, Ankrd12, Ankrd13b, Ankrd13d, Ankrd42, Anln, Anp32e, Anxa13, Anxa2, Anxa4, Anxa5, Anxa7, Aoc2-ps1, Aox4, Ap1s2, Ap4e1, Apbb1, Apex1, Aplp1, App, Aqp7, Arap2, Arg2, Arhgap11a, Arhgap18, Arhgap22, Arhgef3, Arhgef5, Arhgef9, Arl10, Arl5b, Arl6, Arl9, Armcx3, Asah1, Asah2, Asb5, Ascl3, Ash2l, Asns, Asnsd1, Aspm, Ate1, Atf3, Atg16l1, Atic, Atl1, Atp10a, Atp6v1d, Atp7a, Atr, B3gnt9, B4galt2, B4galt5, B4galt6, Bak1, Bambi, Basp1, Baz1a, Bbof1, Bcat2, Bcl2l11, Bcl2l14, Bclaf3, Bdh2, Bex1, Bex2, Bex3, Bex4, Bhlhe41, Bicc1, Bicd2, Bicdl1, Birc3, Birc5, Blnk, Bop1 (PMID 23411599)
- Bora, Brdt, Brme1, Bspry, Btaf1, Btbd10, Btbd3, Btbd7, Btc, Btg2, Btg3, Bud23, Brix1, Bysl, C1h11orf24, C2h5orf22, C5h1orf159, Prmt2ip, Cab39, Cabcoco1, Cacul1, Cage1, Calr3, Camkmt, Camsap2, Capn2, Caprin1, Capza1, Ca2, Ca8, Carm1, Carmil1, Casp2, Castor1, Cav1, Cav2, Cbl, Cblc, Cbll1, Cbr1, Ccdc112, Ccdc120, Ccdc136, Ccdc181, Ccdc30, Ccdc34, Ccdc51, Drc2, Ccdc66, Ccdc68, Ccdc86, Ccdc92, Ccdc93, Cchcr1, Ccn1, Ccnj, Ccnk, Ccnyl1, Cct2, Cct3, Cd24, Cd2ap, Cd300e, Cd36, Cd36l1, Cd44, Cd63, Cd80, Cdc42ep1, Cdc42se2, Cdc45, Cdc73, Cdca8, Cdh1, Cdhr2, Cdin1, Cdk1, Cdk20, Cdk8, Cdkl2, Cdkl3, Xtbd1, Cdr2, Cds1, Cds2, Cebpz, Cenpe, Cep135, Cep20, Cep57l1, Cep76, Cep97, Cers5, Ces2c, Cetn4, Cgref1, Chaf1a, Chaf1b, Chml, Chmp6, Chordc1, Chpf, Chtf18, Cib2, Cidea, Cinp, Cited1, Ckap2, Ckap4, Cks2, Clcf1, Clcn5, Cldn23, Cldn6, Cldn7, Clec7a, Clspn, Cmpk2, Cmtm4, Cmtm7, Cmtr2, Cnksr1, Cnn3, Cnpy4, Col20a1, Col7a1, Coro2a, Coro6, Cox15, Cpeb2, Cplane1, Cpt1b, Crlf2, Crtap, Crybg3, Cryl1, Csnk1g1, Cspg5, Cst6, Cstf2, Cstf3, Cstpp1, Ctdspl2, Ctps1, Ctps1-ps2, Ctse, Cttn, Ctu2, Cuedc1, Cul2 (PMID 23411599)
- Cul5, Cxcl1, Cyb561, Cyfip2, Cyp27b1, Cyp2a3, Cyp2c12, Cyp2c55, Cyp2j10, Cyp3a62, Cyp4f5, Dbf4, Dbn1, Dbndd2, Dbp, Dcaf17, Dcaf7, Dcakd, Dcbld2, Dcdc2a, Dck, Dctd, Dctpp1, Ddah1, Ddit4l, Ddr1, Ddx10, Ddx18, Ddx20, Ddx21, Ddx24, Ddx27, Ddx31, Ddx51, Ddx59, Degs1l2, Dennd11, Dennd2d, Des, Dhrs9, Dhx37, Dhx38, Diablo, Diaph3, Dis3, Disp1, Dlgap5, Dmac2l, Dmbt1, Dnaaf4, Dnaaf5, Dnai4, Dnajc16, Dnajc2, Dnal1, Dnm1l, Doc2a, Dok4, Dpep1, Dph1, Dph5, Dpp7, Dpysl2, Dqx1, Dsc2, Dscc1, Dsg2, Dsp, Dstyk, Dus4l, Dusp10, Dusp16, Dusp18, Dusp5, Dusp8, Dync1li2, Dync2i1, Dync2li1, Dynlt1, Dyrk3, Ebna1bp2, Ect2, Eda2r, Edn1, Eef1akmt2, Efhc2, Egln3, Egr1, Ehd4, Eif1ax, Eif2b1, Eif2b2, Eif2b3, Eif2s1, Eif3b, Eif4a1, Emp1, Enc1, Enkur, Enpp4, Entpd2, Entpd5, Epb41l4a, Epcam, Ercc6l, Esco1, Esco2-ps1, Esm1, Espl1, Ets2, Exd2, Exoc5, Ezh1, Ezr, F2rl1, Faap20, Fabp2, Fabp4, Fads3, Fam110c, Siral2, Timcc, Fam169a, Fam25a, Fam3c, Fam76a, Fam76b, Sack1d, Sack1f, Fancb, Farsb, Fastkd1, Fastkd2, Fastkd5, Fat1, Fbln1, Fbp2, Fbxl18, Fbxl19, Fbxl8, Fbxo28, Fbxo30, Fbxo36, Fbxo5, Fbxw8, Fchsd1, Fem1b, Fem1c, Fgf1, Fhad1 (PMID 23411599)
- Fhip1b, Filip1l, Fip1l1, Flvcr2, Fmn1, Fmnl2, Fmo4, Fnbp1l, Foxj3, Foxq1, Frmd6, Frmd8, Fscn3, Fsip1, Ftsj3, Fubp1, C1h19orf48, Fzd3, Fzd6, Fzr1, G2e3, G6pc3, G6pd, Gabpb1l, Gadd45b, Gar1, Gart, Gca, Gcfc2, Gda, Gdf15, Gemin5, Get1, Gfod2, Ggt1, Gins1, Gins4, Gipc2, Glg1, Glrx3, Glt8d1, Gltp, Gmfb, Gmnn, Gna13, Gnai1, Gnat2, Gnb1, Gnl2, Gnpda1, Golt1b, Gorab, Gpat3, Gpatch11, Gpbp1, Gpnmb, Gpx2, Gpx3, Gpx7, Grhl1, Gria3, Grik5, Gse1, Gsta5, Gstcd, Gstm3, Gstm5, Gsto2, Gtf2e1, Gtf2f1, Gtpbp10, Gtpbp4, Gucy2c, H3c10, Hacd1, Haus2, Haus3, Haus4, Hdc, Hdgfl3, Heatr1, Heatr5a, Heatr6, Hebp2, Helq, Heph, Hid1, Hltf, Hmgcr, Hmgcs1, Hmgn3, Hmmr, Hnrnph1, Hook2, Hps1, Hsd17b3, Hsd3b2, Hsf1, Hsf2bp, Hspa4, Hspa4l, Hspb1, Hspb8, Hspbap1, Hspbp1, Hycc1, Ice2, Id1, Idi1, Ier3, Ifi30, Ifrd2, Ift22, Ift56, Ift80, Igf2r, Igfbp2, Ikbkg, Il3ra, Impdh1, Inava, Incenp, Insl6, Ints12, Ints14, Ints2, Ints7, Ipo13, Ipo4, Ipo5, Ipo7, Isg20, Itga6, Itgav, Itgb1, Itgb4, Itpkc, Itpripl1, Itsn1, Jmjd6, Jpt1, Ajuba, Jun, Katnal1, Katnb1, Kbtbd2, Kcng3, Kcnk5, Kctd1, Kctd13 (PMID 23411599)
- Kctd9, Kdelr3, Kiaa0930, Kif11, Kif20a, Kif20b, Kif22, Kif23, Kif2a, Kif3a, Kif3c, Kifc1, Kifc3, Klf11, Klf6, Klhdc1, Klhdc10, Klhl11, Klhl13, Klhl41, Klhl8, Klra17, Knl1, Knop1, Kpna3, Kpna4, Krt18, Krt8, L3mbtl2, Lama5, Laptm4b, Lbr, Lcor, Ldhb, Letm2, Lgals2, Lif, Lig4, Lilrb4, Limk1, Lins1, Liph, Lmo7, Lnpk, Lonrf1, Lox, Lpl, Lpxn, Lratd2, Lrch1, Lrif1, Lrrc51, Lrrc58, Lrrc59, Lrrcc1, Lrrfip1, Lrriq3, Lsg1, Lsm3, Ltk, Lto1, Ltv1, Lurap1l, Lysmd2, Lzic, Macir, Mad2l1, Maff, Mafk, Maged2, Magee1, Mak16, Manba, Map1b, Map3k1, Map3k12, Map3k5, Map3k6, Map3k9, Map4k4, Map6, Mapre1, Mastl, Mat2al1, Matn4, Mbd1, Mbip, Mboat1, Mbtps2, Mcm3, Mcm4, Me2, Med12l, Med13, Med9, Melk, Metap2, Mettl16, Mex3c, Mfge8, Mfsd1, Slc75a1, Slc60a2b, Slc67a2, Mgme1, Micall2, Mid2, Midn, Mindy4, Mis18a, Mki67, Mlec, Mme, Mmp12, Mmp20, Mnat1, Mob1a, Mob4, Morc2, Mpp7, Mpzl1, Mrap, Mre11, Mrm3, Mrps2, Mrto4, Ms4a4a, Msantd3, Msmo1, Msto1, Mtap, Mthfd1l, Mtmr3, Mtpap, Fam89b, Mvb12b, Mvd, Mybbp1a, Mybl1, Mybl2, Mybph, Myh10, Myh7b, Mynn, Myo19, Myo6, N4bp1, Naa15, Naa30, Naa40 (PMID 23411599)
- Nab2, Naf1, Nap1l2, Nap1l3, Nat10, Ncapg, Ncapg2, Ncaph, Ncdn, Nck2, Nckipsd, Ndc1, Ndc80, Ndor1, Ndrg1, Ndufaf4, Ndufaf6, Ndufaf7, Nefh, Nefl, Nefm, Nek2, Nek6, Rmp64, Net1, Neu2, Neurl3, Nfatc4, Nfe2, Nfe2l2, Ngdn, Nhp2, Nhsl3, Nifk, Nip7, Nipal2, Nkain1, Nme4, Nme6, Nmt2, Noa1, Nob1, Noc2l, Noc3l, Noc4l, Nol10, Nol12, Nol6, Nol8, Nol9, Nolc1, Nop14, Nop56, Nop58, Nop9, Nopchap1, Npdc1, Npffr2, Nr2c1, Nr3c2, Nr4a1, Nrg1, Nrip1, Nrp2, Nsd2, Nsf, Nsun2, Nsun5, Nsun6, Nt5dc2, Nudcd1, Nup107, Nup153, Nup205, Nup42, Nup43, Nup50, Nup54, Nup58, Nup85, Nusap1, Nvl, Ocln, Odc1, Ogdhl, Opn3, Orc1, Orc4, Orc6, Oscp1, Osgepl1, Osgin1, Osgin2, Osmr, Otor, Otud3, Otud4, Otud6b, P2ry4, P4ha3, Pa2g4, Pacc1, Pafah1b1, Pafah1b3, Pafah2, Pak1ip1, Palb2, Pard6a, Parm1, Parp6, Pawr, Pax2, Pbk, Pcbp3, Pcgf3, Pcyox1l, Pdcl3, Pde5a, Pdgfa, Pdgfc, Pdk3, Pdlim1, Pds5a, Per3, Pes1, Pfkm, Pfn2, Pgam5, Pgap1, Phc1, Phgdh, Phlda2, Phlda3, Phldb1, Phldb3, Phospho2, Phyhipl, Pias3, Piezo1, Pik3r3, Pip4p2, Pir, Pkia, Pkib, Pkn2, Pkp2, Pla2g12a, Pla2g15, Pla2g4f, Pla2g7 (PMID 23411599)
- Plaat5, Plaur, Plekhb2, Plekhf2, Plekhh1, Plin3, Plk2, Pln, Plp2, Plpp2, Plrg1, Plscr1, Plscr4, Plxna1, Pmm1, Pno1, Pnpla1, Pola2, Polb, Pold2, Pole2, Polh, Poli, Polr1a, Polr1b, Rpa2, Polr1e, Polr2m, Polr3b, Polr3c, Pop7, Popdc2, Porcn, Pot1, Ppan, Pparg, Ppic, Ppie, Ppil1, Ppil3, Ppil6, Ppl, Ppm1h, Ppp1r12a, Ppp1r36, Ppp1r7, Ppp2cb, Ppp2r1b, Ppp2r2d, Ppp4r3a, Pprc1, Prag1, Prdm4, Prkaa1, Prkab2, Prkca, Prmt1, Prmt2, Prmt3, Prmt5, Prmt7, Prnp, Proca1, Procr, Prp2l1, Prps2, Prrg4, Prss8, Prune1, Psmd5, Ptbp2, Pter, Ptger3, Ptgfrn, Ptpn21, Pus1, Pus3, Pvr, Pwwp3a, Pygb, Pygm, Qrsl1, Qser1, Qsox1, Qsox2, Qtrt1, Rab11fip1, Rab23, Rab30, Rab32, Rab3d, Racgap1, Rad17, Rad18, Rad51ap1, Ralgapa1, Rap1gap, Rap2b, Rapgef5, Rarg, Rars1, Rasa2, Rasl11b, Rassf1, Rbbp7, Rbl1, Rbm28, Rbm34, Rbm38, Rbm43, Rbp7, Rcan3, Rcc2, Rcn2, Recql, Reep5, Rell2, Rem2, Reps1, Rexo5, Rfc3, Rfc4, Rfwd3, Rfx6, Rgs19, Rhbdf2, Rhbg, Rhebl1, Rhob, Rhoc, Rif1, Riok2, Ripk2, Rlim, Rnd1, Rnf138, Rnf151, Rnf170, Rnf43, Rnmt, Rock2, Ros1, Rp2, Rpp14, Rpp25, Rpp30, Rpp38, Rps6ka3, Rps6kc1, Rrm2, Rrp1 (PMID 23411599)
